Pyridoxal 5'-phosphate salvage in Vibrio parahaemolyticus serotype O3:K6 (strain RIMD 2210633)

Class: Cofactor metabolism

Sub-pathway: pyridoxal 5'-phosphate from pyridoxal
Step 1 of 1: Pyridoxal kinase PdxY, gene pdxY (VPA1632), UniProt Q87FP6, EC 2.7.1.35
  pyridoxal + ATP = pyridoxal 5'-phosphate + ADP + H(+) [RHEA:10224]
  Cofactors: Mg(2+)
  Function: Pyridoxal kinase involved in the salvage pathway of pyridoxal 5'-phosphate (PLP). Catalyzes the phosphorylation of pyridoxal to PLP.
  Evidence for the pathway: by sequence model

Sub-pathway: pyridoxal 5'-phosphate from pyridoxamine 5'-phosphate
Step 1 of 1: Pyridoxine/pyridoxamine 5'-phosphate oxidase, gene pdxH (VPA1730), UniProt Q87FE9, EC 1.4.3.5
  pyridoxamine 5'-phosphate + O2 + H2O = pyridoxal 5'-phosphate + H2O2 + NH4(+) [RHEA:15817]
  pyridoxine 5'-phosphate + O2 = pyridoxal 5'-phosphate + H2O2 [RHEA:15149]
  Cofactors: FMN
  Function: Catalyzes the oxidation of either pyridoxine 5'-phosphate (PNP) or pyridoxamine 5'-phosphate (PMP) into pyridoxal 5'-phosphate (PLP).
  Evidence for the pathway: by sequence model

Sub-pathway: pyridoxal 5'-phosphate from pyridoxine 5'-phosphate
Step 1 of 1: Pyridoxine/pyridoxamine 5'-phosphate oxidase, gene pdxH (VPA1730), UniProt Q87FE9, EC 1.4.3.5
  pyridoxamine 5'-phosphate + O2 + H2O = pyridoxal 5'-phosphate + H2O2 + NH4(+) [RHEA:15817]
  pyridoxine 5'-phosphate + O2 = pyridoxal 5'-phosphate + H2O2 [RHEA:15149]
  Cofactors: FMN
  Evidence for the pathway: by sequence model
